morphine biosynthesis (BRENDA pathway; reactions matched in BKMS-react)

- 1,2-dehydroreticulinium reductase (NADPH) (EC 1.5.1.27): (R)-reticuline + NADP+ = 1,2-dehydroreticulinium + NADPH + H+
   note: natural substrates
   ids: KEGG R04695; MetaCyc 1.5.1.27-RXN; BRENDA BR1298
- salutaridine synthase (EC 1.14.19.67): (R)-reticuline + [reduced NADPH-hemoprotein reductase] + O2 = salutaridine + [oxidized NADPH-hemoprotein reductase] + 2 H2O
   note: natural substrates, generic, protein
   ids: KEGG R04696; BRENDA BR36966
- Salutaridinol 7-O-acetyltransferase (EC 2.3.1.150): acetyl-CoA + salutaridinol = CoA + 7-O-acetylsalutaridinol
   note: natural substrates
   ids: KEGG R04723; MetaCyc 2.3.1.150-RXN; BRENDA BR1626
- salutaridine reductase (NADPH) (EC 1.1.1.248): salutaridinol + NADP+ = salutaridine + NADPH + H+
   note: natural substrates
   ids: KEGG R04697; MetaCyc 1.1.1.248-RXN; BRENDA BR917
- thebaine 6-O-demethylase (EC 1.14.11.31): thebaine + 2-oxoglutarate + O2 = neopinone + formaldehyde + succinate + CO2
   note: natural substrates
   ids: KEGG R05126; MetaCyc RXN-8147; SABIO-RK 16187; BRENDA BR49145
- codeine 3-O-demethylase (EC 1.14.11.32): codeine + 2-oxoglutarate + O2 = morphine + formaldehyde + succinate + CO2
   note: natural substrates
   ids: KEGG R09402; MetaCyc RXN-8152; SABIO-RK 16189; BRENDA BR49146
- thebaine 6-O-demethylase (EC 1.14.11.31): oripavine + 2-oxoglutarate + O2 = morphinone + formaldehyde + succinate + CO2
   note: natural substrates
   ids: KEGG R03698; MetaCyc RXN-8151; SABIO-RK 16188; BRENDA BS402808
- codeine 3-O-demethylase (EC 1.14.11.32): thebaine + 2-oxoglutarate + O2 = oripavine + formaldehyde + succinate + CO2
   note: natural substrates
   ids: KEGG R05127; MetaCyc RXN-8149; SABIO-RK 16190; BRENDA BS406754
- morphine 6-dehydrogenase (EC 1.1.1.218); codeinone reductase (NADPH) (EC 1.1.1.247): codeine + NADP+ = codeinone + NADPH + H+
   note: natural substrates
   ids: KEGG R05124; MetaCyc 1.1.1.247-RXN; SABIO-RK 4745; BRENDA BR916
- thebaine synthase (EC 4.2.99.24): salutaridinol 7-O-acetate = thebaine + acetate
   note: The reaction occurs spontaneously when the pH is between 8-9.; The reaction occurs spontaneously at pH 8-9 |CITS: [8537369]|. However, it requires |FRAME: EC-4.2.99.24|, at neutral pH |CITS: [29807982]|.; natural substrates
   ids: KEGG R04769; MetaCyc RXN-8144; BRENDA BR52702
- 1,2-dehydroreticuline synthase (EC 1.14.19.54): (S)-reticuline + [reduced NADPH-hemoprotein reductase] + O2 = 1,2-dehydroreticuline + [oxidized NADPH-hemoprotein reductase] + 2 H2O
   note: natural substrates, generic, protein
   ids: KEGG R03833; BRENDA BR52350
- no enzyme assigned; spontaneous reaction (EC 0.0.0.0): neopinone = codeinone
   note: natural substrates
   ids: KEGG R05125; MetaCyc RXN-8150; BRENDA BR53336
- morphine 6-dehydrogenase (EC 1.1.1.218); codeinone reductase (NADPH) (EC 1.1.1.247): morphine + NADP+ = morphinone + NADPH + H+
   note: NAD+ (see R03591); natural substrates
   ids: KEGG R03592; MetaCyc MORPHINE-6-DEHYDROGENASE-RXN; SABIO-RK 3375; BRENDA BR29259
Gene names in square brackets are Swiss-Prot proteins with that EC number.